probable oxidoreductase (PA4889)

Organism: Pseudomonas aeruginosa PAO1
General function: oxidation-reduction process
Specific function: electron carrier activity, iron-sulfur cluster binding, oxidoreductase activity, 2 iron, 2 sulfur cluster binding